Reaction: N-acetyl-D-mannosamine 6-phosphate (MNXM1105998) + ADP (MNXM40333) = H(+) (MNXM1) + ATP (MNXM3) + N-acetyl-beta-D-mannosamine (MNXM731438)
Mass and charge balanced.

The same reaction in each source database:
- ModelSEED: ATP + N-acetyl-beta-D-mannosamine = ADP + H+ + N-Acetylmannosamine 6-phosphate

Names: NANK-RXN.c; N-acylmannosamine kinase
EC numbers: 2.7.1.60 (N-acylmannosamine kinase)
Source identifiers: ModelSEED rxn20272
MetaNetX MNXR175595
